A drug

Properties
  Formula: C11H10NO4S. Na
  Exact mass: 275.0228
  Mol weight: 275.26

Efficacy
  Ultraviolet screen

This drug is Actinoquinol sodium (USAN).
KEGG drug D02761

Cross-references
  CAS: 7246-07-3
  PubChem: 17396919
  LigandBox: D02761
  NIKKAJI: J8.914A
